The Notch pathway regulates the Second Mitotic Wave cell cycle independently of bHLH proteins
The Notch pathway regulates the Second Mitotic Wave cell cycle independently of bHLH proteins. Abhishek Bhattacharya, et al. Dev Biol. ;431(2):309-320. PMC5658263, F8

A cartoon summarizing some of the genetic regulation within the morphogenetic furrow of the eye imaginal disc. General proliferation associated with unpatterned growth of the eye disc is arrested anterior to the furrow by Hh and Dpp signaling. These signals also induce Ato expression. Ato heterodimerizes with Da to specify R8 photoreceptor cells. R8 (and other photoreceptor cells) are a source of Dl signaling and Notch activation, which signals through E(spl) to restrict specification of R8 cells through lateral inhibition, and also restrict specification of R2,3,4,5 photoreceptor cells that are also recruited in the morphogenetic furrow. Notch signaling has been implicated in emc transcription but has little effect on Emc protein levels. Emc is a competitive inhibitor of Ato/Da function. Finally, Delta and Notch promote entry of unspecified progenitor cells into the Second Mitotic Wave cell cycle, through an unidentified gene target distinct from the E(spl) complex and which may not be Cyclin E. The fact that both photoreceptor differentiation and the SMW cell cycle are regulated by Dl through N may help coordinate the restriction of cell cycle entry to unspecified cells only.
